Nicotine Action Pathway (SMP0000431, PW000430)

Organism: Homo sapiens
Category: Metabolite Pathway / Drug Action

Summary
Nicotine is a stimulant drug that acts as an agonist at nicotinic acetylcholine receptors. These are ionotropic receptors composed of five homomeric or heteromeric subunits. In the brain, nicotine binds to nicotinic acetylcholine receptors on dopaminergic neurons in the cortico-limbic pathways. This causes the channel to open and allow conductance of multiple cations including sodium, calcium, and potassium. This leads to depolarization, which activates voltage-gated calcium channels and allows more calcium to enter the axon terminal. Calcium stimulates vesicle trafficking towards the plasma membrane and the release of dopamine into the synapse. Dopamine binding to its receptors is responsible the euphoric and addictive properties of nicotine. Nicotine also binds to nicotinic acetylcholine receptors on the chromaffin cells in the adrenal medulla. Binding opens the ion channel allowing influx of sodium, causing depolarization of the cell, which activates voltage-gated calcium channels. Calcium triggers the release of epinephrine from intracellular vesicles into the bloodstream, which causes vasoconstriction, increased blood pressure, increased heart rate, and increased blood sugar.

Reactions and transport
1. Transport: Potassium [Cytoplasm] => Potassium [Extracellular Space]; transporter: Nicotinic Acetylcholine Receptor (CHRNB2, CHRNA4), Voltage Gated Potassium Channel (KCND2, KCNIP2)
2. Transport: Sodium [Extracellular Space] => Sodium [Cytoplasm]; transporter: Sodium channel (SCN10A, SCN1B), Nicotinic Acetylcholine Receptor (CHRNB2, CHRNA4)
3. Transport: Calcium [Extracellular Space] => Calcium [Cytoplasm]; transporter: L type Calcium channel (CACNA2D2, CACNB1, CACNA1A), Nicotinic Acetylcholine Receptor (CHRNB2, CHRNA4), Glutamate receptor ionotropic (GRIN3A, GRIN2A, GRIN1)
4. Transport: Norepinephrine => Norepinephrine [Extracellular Space]
5. Transport: Sodium [Extracellular Space] + Norepinephrine [Extracellular Space] => Norepinephrine + Sodium; transporter: Sodium-dependent noradrenaline transporter (SLC6A2)
6. Transport: Serotonin => Serotonin [Extracellular Space]
7. Transport: Sodium [Extracellular Space] + Serotonin [Extracellular Space] => Serotonin + Sodium; transporter: Sodium-dependent serotonin transporter (SLC6A4)
8. Transport: Sodium [Extracellular Space] + Dopamine [Extracellular Space] => Dopamine + Sodium; transporter: Sodium-dependent dopamine transporter (SLC6A3)
9. Transport: Dopamine => Dopamine [Extracellular Space]
10. Adenosine triphosphate [Neuron, Cytoplasm] + Water [Neuron, Cytoplasm] + 3 Sodium [Neuron, Cytoplasm] + 2 Potassium [Neuron, Extracellular Space] => Adenosine diphosphate [Neuron, Cytoplasm] + Phosphate [Neuron, Cytoplasm] + 3 Sodium [Neuron, Extracellular Space] + 2 Potassium [Neuron, Cytoplasm]; enzyme: Sodium/potassium ATPase (ATP1A3, ATP1A2, FXYD2, ATP1B3, ATP1A4, ATP1B2, ATP1B1, ATP1A1) in Cell Membrane; EC 3.6.3.9
11. Nicotine + Uridine diphosphate glucuronic acid => Nicotine glucuronide + Uridine 5'-diphosphate; enzyme: UDP-glucuronosyltransferase 1-4 (UGT1A4), UDP-glucuronosyltransferase 1-9 (UGT1A9); EC 2.4.1.17; in Endoplasmic Reticulum Membrane
12. Nicotine => Nornicotine
13. Nornicotine => Norcotinine
14. Nicotine + Oxygen + NADPH + Hydrogen Ion => Water + Nicotine-1'-N-oxide + NADP; enzyme: Dimethylaniline monooxygenase [N-oxide-forming] 3 (FMO3); in Endoplasmic Reticulum Membrane
15. Nicotine => Nicotine imine + Hydrogen Ion; enzyme: Cytochrome P450 2B6 (CYP2B6), Cytochrome P450 2A6 (CYP2A6); EC 1.14.13.-; in Endoplasmic Reticulum Membrane
16. Oxygen + Water + Nicotine imine => Hydrogen Ion + Hydrogen peroxide + Cotinine; enzyme: Aldehyde oxidase (AOX1); in Cytoplasm
17. Cotinine => Cotinine N-oxide
18. Cotinine => 5'-Hydroxycotinine
19. Cotinine + NADH + Oxygen => Norcotinine + Water + Formaldehyde + NAD; enzyme: Cytochrome P450 2A6 (CYP2A6); EC 1.14.13.-; in Endoplasmic Reticulum Membrane
20. Cotinine + Oxygen + NADPH + Hydrogen Ion => Water + Hydroxycotinine + NADP; enzyme: Cytochrome P450 2A6 (CYP2A6); EC 1.14.13.-; in Endoplasmic Reticulum Membrane
21. Hydroxycotinine => trans-3-Hydroxycotinine glucuronide
22. Cotinine + Uridine diphosphate glucuronic acid => Cotinine glucuronide + Uridine 5'-diphosphate; enzyme: UDP-glucuronosyltransferase 1-4 (UGT1A4), UDP-glucuronosyltransferase 1-9 (UGT1A9); EC 2.4.1.17; in Endoplasmic Reticulum Membrane
23. Pro-opiomelanocortin (POMC) => Beta-endorphin (POMC); enzyme: Neuroendocrine convertase 2 (PCSK2); EC 3.4.21.94
24. Transport: Beta-endorphin (POMC) => Beta-endorphin (POMC) [Extracellular Space]

Regulation
Activation (+): Norepinephrine activation of Alpha-1A adrenergic receptor; Alpha-1A adrenergic receptor (ADRA1A) [Cell Membrane]; Norepinephrine [Extracellular Space]
Activation (+): Dopamine activation of dopamine receptor; Dopamine [Extracellular Space]; D(1A) dopamine receptor (DRD1) [Cell Membrane]
Activation (+): Nicotinic Acetylcholine Receptor (CHRNA4, CHRNB2) [Cell Membrane]; Nicotine; Nicotine activation of Nicotinic Acetylcholine Receptor
Activation (+): Nicotine; Neuronal acetylcholine receptor 2 (CHRNA3, CHRNB2) [Cell Membrane]; Nicotine activation of Neuronal acetylcholine receptor 2
Activation (+): Beta-Endorphin activation of Mu-Type Receptor; Beta-endorphin (POMC) [Extracellular Space]; Mu-type opioid receptor (OPRM1) [Cell Membrane]
Activation (+): Serotonin activate of 5-hydroxytryptamine receptor 1A; 5-hydroxytryptamine receptor 1A (HTR1A) [Cell Membrane]; Serotonin [Extracellular Space]

Linked pathways
Beta-Endorphin activation of Mu-Type Receptor; Serotonin activate of 5-hydroxytryptamine receptor 1A; Norepinephrine activation of Alpha-1A adrenergic receptor; Dopamine activation of dopamine receptor; Nicotine activation of Nicotinic Acetylcholine Receptor; Nicotine activation of Neuronal acetylcholine receptor 2

Proteins
Glutamate [NMDA] receptor subunit 3A (GRIN3A, Q8TCU5); Sodium channel subunit beta-1 (SCN1B, Q07699); Dimethylaniline monooxygenase [N-oxide-forming] 3 (FMO3, P31513); Sodium channel protein type 10 subunit alpha (SCN10A, Q9Y5Y9); UDP-glucuronosyltransferase 1-9 (UGT1A9, O60656); UDP-glucuronosyltransferase 1-4 (UGT1A4, P22310); Sodium-dependent noradrenaline transporter (SLC6A2, P23975); Aldehyde oxidase (AOX1, Q06278); Sodium-dependent serotonin transporter (SLC6A4, P31645); Voltage-dependent calcium channel subunit alpha-2/delta-2 (CACNA2D2, Q9NY47); Sodium-dependent dopamine transporter (SLC6A3, Q01959); Voltage-dependent P/Q-type calcium channel subunit alpha-1A (CACNA1A, O00555); Glutamate [NMDA] receptor subunit zeta-1 (GRIN1, Q05586); 5-hydroxytryptamine receptor 1A (HTR1A, P08908); Voltage-dependent L-type calcium channel subunit beta-1 (CACNB1, Q02641); Kv channel-interacting protein 2 (KCNIP2, Q9NS61); Glutamate [NMDA] receptor subunit epsilon-1 (GRIN2A, Q12879); Potassium voltage-gated channel subfamily D member 2 (KCND2, Q9NZV8); Sodium/potassium-transporting ATPase subunit alpha-2 (ATP1A2, P50993); Sodium/potassium-transporting ATPase subunit alpha-3 (ATP1A3, P13637); Alpha-1A adrenergic receptor (ADRA1A, P35348); Cytochrome P450 2B6 (CYP2B6, P20813); Cytochrome P450 2A6 (CYP2A6, P11509); ATPase, (Na+)/K+ transporting, beta 4 polypeptide (B7ZKV8); Beta-endorphin (POMC, P01203); Sodium/potassium-transporting ATPase subunit gamma (FXYD2, P54710); Sodium/potassium-transporting ATPase subunit beta-3 (ATP1B3, P54709); Neuroendocrine convertase 2 (PCSK2, P16519); Neuronal acetylcholine receptor subunit alpha-4 (CHRNA4, P43681); Pro-opiomelanocortin (POMC, P01189); D(1A) dopamine receptor (DRD1, P21728); Neuronal acetylcholine receptor subunit beta-2 (CHRNB2, P17787); Neuronal acetylcholine receptor subunit alpha-3 (CHRNA3, P32297); Sodium/potassium-transporting ATPase subunit beta-1 (ATP1B1, P05026); Sodium/potassium-transporting ATPase subunit beta-2 (ATP1B2, P14415); Sodium/potassium-transporting ATPase subunit alpha-4 (ATP1A4, Q13733); Sodium/potassium-transporting ATPase subunit alpha-1 (ATP1A1, P05023); Mu-type opioid receptor (OPRM1, P35372)

Metabolites
5'-Hydroxycotinine; Adenosine diphosphate; Adenosine triphosphate; Calcium; Cotinine; Cotinine N-oxide; Cotinine glucuronide; Dopamine; Formaldehyde; Hydrogen Ion; Hydrogen peroxide; Hydroxycotinine; NAD; NADH; NADP; NADPH; Nicotine; Nicotine glucuronide; Nicotine imine; Nicotine-1'-N-oxide; Norcotinine; Norepinephrine; Nornicotine; Oxygen; Phosphate; Potassium; Serotonin; Sodium; Uridine 5'-diphosphate; Uridine diphosphate glucuronic acid; Water; trans-3-Hydroxycotinine glucuronide

References
PMID 19560048, PMID 11006350, PMID 8654418, PMID 9417913, PMID 17531949, PMID 1898728, PMID 1339448, PMID 11434514, PMID 1910331, PMID 15815621, PMID 9409631, PMID 2726448, PMID 2748347, PMID 11470993, PMID 15190123